Pathway figure: Cellular mechanisms underlying ketamine and serotonergic psychedelics (SPs) may converge at glutamatergic synapses
Paper: Ketamine and Serotonergic Psychedelics: Common Mechanisms Underlying the Effects of Rapid-Acting Antidepressants. Bashkim Kadriu, et al. Int J Neuropsychopharmacol. 2021 Jan;24(1):8-21. PMC7816692, F1
Candidate Homo sapiens genes, from OCR of the figure and alias matching: GRIN1, GRIN2A, GRIN2B, GRIN2C, GRIN2D, GRIN3A, GRIN3B, GRM1, GRM2, GRM3, GRM4, GRM5, GRM6, GRM7, GRM8, FZD4, NMUR1, LPAR3, LGR6, MRGPRX3, MRGPRX4, GPR151, OXER1, GPRC6A, MRGPRX1, VN1R17P, GPR166P, CASR, GABBR1, GABBR2, GPR156, GPR158, GPR179, GPRC5A, GPRC5B, GPRC5C, GPRC5D, EEF2, GRIA1, BDNF, BDNF-AS, MTOR, RPTOR, NTRK2

Caption: The cellular mechanisms underlying ketamine and serotonergic psychedelics (SPs) may converge at glutamatergic synapses. The mechanism of action of SPs primarily begins with 5-hydroxytryptamine receptor 2A (5-HT2A) receptor agonism and activation (although 5-hydroxytryptamine receptor 1A [5-HT1A] agonism is also present) that, in turn, leads to glutamate release and alpha-amino-3-hydroxy-5-methyl-4-isoxazolepropionic acid (AMPA) potentiation, with subsequent stimulation of tropomyosin-related kinase B (TrkB), the primary target of brain-derived neurotrophic factor (BDNF), and an upstream activator of mechanistic target of rapamycin complex 1 (mTORC1). In contrast, ketamine selectively blocks a subset of N-methyl-D-aspartate receptors (NMDARs) localized to gamma aminobutyric acid (GABA)ergic interneurons, though the mechanisms underlying this action are not fully elucidated. This causes disinhibition of their glutamatergic (pyramidal) target neurons, triggering a surge in extracellular glutamate and correspondingly elevated non-cell autonomous glutamatergic synaptic transmission coupled with AMPA potentiation. Ketamine may also induce rapid BDNF translation in brain areas, in part through reduced phosphorylation and activation of eukaryotic elongation factor (eEF2). Growing evidence suggests that the (2R,6R)-hydroxynorketamine [(2R,6R)-HNK] metabolite acts independently of ketamine at presynaptic sites to promote glutamate signaling. As with SPs, the enhanced neural activity triggers BDNF release and is followed by transient activation of the mTOR pathway and increased expression of diverse proteins acting at glutamatergic synapses, along with functional strengthening of glutamatergic synapses. GPCR, G protein-coupled receptor; mGluR, metabotropic glutamate receptor; PSD95, post-synaptic density protein 95.
